Reaction: UDP + 4-Hydroxyestradiol O-glucuronide = UDP-alpha-D-glucuronate + 4-hydroxy-17beta-estradiol
Not balanced or not checked.

The same reaction in each source database:
- SABIO-RK: UDPglucuronate + 4-Hydroxyestradiol = UDP + 4-Hydroxyestradiol O-glucuronide

Names: glucuronosyltransferase
EC numbers: 2.4.1.17 (glucuronosyltransferase)
Source identifiers: SABIO-RK 6984
MetaNetX MNXR133101
